Caption: The model framework for basal ganglion, cortex, and thalamus. Two types of medium spiny neurons in the striatum, D1 and D2, project inhibitory (red) synapses to GPi (direct pathway) and GPe (indirect pathway) respectively. The GPe neurons are reciprocally coupled to themselves and the subthalamic nucleus (STN). The STN projects excitatory (green) synapses to the GPi and the GPi projects inhibitory connections to the thalamus. Thalamocortical (TC) neurons excite reticular (Re) neurons that reciprocally inhibit TC. Sensory input excites TC and TC projects to the cortex containing pyramidal cells (Pyr) and inhibitory basket cells (BC). All cell types receive background excitatory and inhibitory fluctuating inputs that represent random synaptic activity. White rectangles represent membrane currents and colored ovals represent receptor types coupled to the membrane and synaptic currents. See text for currents and receptor types. PD pathology (red arrows) is implemented using DA neuronal cell death, mGluR2-3 dysfunction at the MSN-GPe (indirect pathway) connection and dorsal raphe changes; while compensatory changes (green arrows) include changes in the GPe-STN coupling and DA synapse modification, such as D2R upregulation and DAT downregulation.
Paper: A Humanized Clinically Calibrated Quantitative Systems Pharmacology Model for Hypokinetic Motor Symptoms in Parkinson’s Disease. Patrick Roberts, et al. Front Pharmacol. 2016;7:6. PMC4735425, FIGURE 1
Pathway figure: The model framework for basal ganglion, cortex, and thalamus
